Reaction: UDP + Hyp(4-b1)Ara[(2-b1)Ara(2-a1)Gal](3-a1)Gal(2-b1)Ara = UDP-beta-L-arabinopyranose + Hyp(4-b1)Ara(2-b1)Ara[(2-a1)Gal](3-a1)Gal
Not balanced or not checked.
Compounds:
- UDP (MNXM1102128; chebi:58223), C9H11N2O12P2, charge -3, SMILES O=C1C=CN([C@@H]2O[C@H](COP(=O)([O-])OP(=O)([O-])[O-])[C@@H](O)[C@H]2O)C(=O)N1
- Hyp(4-b1)Ara[(2-b1)Ara(2-a1)Gal](3-a1)Gal(2-b1)Ara (MNXM148285; biggM:4hproara_aragal_galara)
- UDP-beta-L-arabinopyranose (MNXM1108369; chebi:61457), C14H20N2O16P2, charge -2, SMILES O=C1C=CN([C@@H]2O[C@H](COP(=O)([O-])OP(=O)([O-])O[C@H]3OC[C@H](O)[C@H](O)[C@H]3O)[C@@H](O)[C@H]2O)C(=O)N1
- Hyp(4-b1)Ara(2-b1)Ara[(2-a1)Gal](3-a1)Gal (MNXM148283; biggM:4hproaraara_gal_gal)

The same reaction in each source database:
- ModelSEED: UDP-L-arabinose + Hyp(4-b1)Ara(2-b1)Ara[(2-a1)Gal](3-a1)Gal = UDP + Hyp(4-b1)Ara[(2-b1)Ara(2-a1)Gal](3-a1)Gal(2-b1)Ara

Names: UDP-arabinose:O-glycan 1,2-beta-L-arabinosyltransferase (4hproara(aragal)galara); R_B2ARAT5

Source identifiers: ModelSEED rxn35338
MetaNetX MNXR180919
